salicylate degradation I

Organisms with evidence: Pseudomonas nitroreducens, Pseudomonas putida PpG7, Pseudomonas reinekei, Pseudomonas stutzeri AN10, Trichosporon cutaneum
Source: MetaCyc

Reaction steps:
1. 2 H+ + salicylate + oxygen + NADH => catechol + CO2 + H2O + NAD+ (EC 1.14.13.1; SALICYLATE-1-MONOOXYGENASE-RXN)
   enzyme: salicylate monooxygenase, gene not recorded
   enzyme: salicylate hydroxylase, encoded by nahW (Q9ZI64)
   enzyme: salicylate hydroxylase [Pseudomonas putida], encoded by nahG (P23262); cofactors: FAD
   enzyme: salicylate 1-hydroxylase [Pseudomonas reinekei], encoded by salA (Q0VH44)

Genes (3): nahW, nahG, salA

Identifier: PWY-6183
Pathway class: Salicylate Degradation
Part of: superpathway of salicylate degradation
Expected taxonomic range: Fungi; Bacteria
References: PMID 7364712, 10197990, 17172348, 20020317, 11607533, 15837391, 6539772, 14321380

Summary:
General Background

Salicylate is a key phenolic compound biosynthesized by many plants and some microorganisms. It is a member of an important anti-inflammatory drug class used widely in human medicine. In microorganisms salicylate is a biosynthetic precursor of secondary metabolites and siderophores, and a regulator of antibiotic efflux [PMID 15837391]. In plants salicylate may be converted by glucosylation, esterification, or methylation to physiologically active derivatives [PMID 11607533]. The source of the name salicylate (salicylic acid) comes from the name of the willow tree, Salix, from whose bark it can be obtained.

For examples of salicylate biosynthetic pathways, see pyochelin biosynthesis, yersiniabactin biosynthesis, salicylate biosynthesis I, salicylate biosynthesis II, salicylate glucosides biosynthesis I, salicylate glucosides biosynthesis III and volatile benzenoid biosynthesis I (ester formation) [PMID 20020317].

In bacteria, salicylate can be degraded through several pathways including oxidation to catechol followed by aromatic ring cleavage (pathway salicylate degradation I), oxidation to gentisate followed by aromatic ring cleavage (pathway salicylate degradation II), direct fission of salicylate (see salicylate 1,2-dioxygenase), and degradation after CoA derivative formation). salicylate is also an intermediate in naphthalene degradation (aerobic).

In yeast, earlier work on Trichosporon cutaneum showed salicylate oxidation to catechol [PMID 7364712, 6539772]. In a more recent report using Trichosporon moniliiforme WU-0401 a novel pathway of salicylate degradation via phenol was elucidated (pathway salicylate degradation III) [PMID 20020317].

About This Pathway

In this pathway salicylate, which is also an intermediate in the degradation of naphthalene, is degraded via catechol, a common intermediate in the degradation of many aromatic compounds, including benzoate, benzene and phenol.

Catechol can be subject to either intradiol cleavage by a catechol 1,2-dioxygenase (the ortho cleavage pathway) or extradiol cleavage by a catechol 2,3-dioxygenase (the meta cleavage pathway).

This pathway has been demonstrated in both bacteria [PMID 14321380, 10197990, 17172348] and fungi [PMID 6539772].
